A lipid-related gene of Rattus norvegicus (LIPID MAPS Proteome Database).

KEGG pathways: Fat digestion and absorption; Glycerolipid metabolism; Glycerophospholipid metabolism; Metabolic pathways; Triacylglycerol biosynthesis
Reactome pathways: Fatty acid, triacylglycerol, and ketone body metabolism; Glycerophospholipid biosynthesis; Metabolism; Metabolism of lipids and lipoproteins; Phospholipid metabolism; Synthesis of PA; Triglyceride Biosynthesis
GO function: 1-acylglycerol-3-phosphate O-acyltransferase activity (IEA)
GO process: epidermis development (IEP); phosphatidic acid biosynthetic process (IEA); positive regulation of cytokine production (IEA)
GO component: endoplasmic reticulum (IEA); membrane (IEA)
Domains: 1-acyl-sn-glycerol-3-phosphate acyltransferase; Phospholipid/glycerol acyltransferase

Together, these records describe Agpat2, 1-acylglycerol-3-phosphate O-acyltransferase 2 (Rattus norvegicus).